A tailoring enzyme of natural product biosynthesis.

Cofactors: FAD, NADP, Zn
Catalyzes the first step of the tailoring cascade by performing regioselective epoxidation of the polyene chain.

Reaction 1: monooxygenation, oxidation. Regioselective epoxidation at the C10–C11 position of the deoxyverrucosidin polyene backbone.
  C/C=C(C)/C=C(C)/C=C(C)/C=C(C)/C=C(\C)c1oc(=O)c(C)c(O)c1C => CC(=CC(C)=CC1(C)OC1C)C=C(C)C=C(C)c1oc(=O)c(C)c(O)c1C (Epoxidation of the octaketide alpha-pyrone precursor to form the 10,11-epoxide intermediate.) [intermediate]
  reaction SMARTS: [#6:1]1(-[#6:8]):[#6:2](=[#8:7]):[#8:3]:[#6:4](-[#6:11](=[#6:13]-[#6:14](-[#6:16])=[#6:15]-[#6:17](-[#6:19])=[#6:18]-[#6:20](-[#6:22])=[#6:21]-[#6:23](-[#6:25])=[#6:24]-[#6:26])-[#6:12]):[#6:5](-[#6:10]):[#6:6]:1-[#8:9]>>[#6:1]1(-[#6:8]):[#6:2](=[#8:7]):[#8:3]:[#6:4](-[#6:11](=[#6:13]-[#6:14](-[#6:16])=[#6:15]-[#6:17](-[#6:19])=[#6:18]-[#6:20](-[#6:22])=[#6:21]-[#6:23]2(-[#8]-[#6:24]-2-[#6:26])-[#6:25])-[#6:12]):[#6:5](-[#6:10]):[#6:6]:1-[#8:9]
  EC 1.14.13
  evidence: Heterologous expression, In vitro assay, Knock-out studies; doi:10.1039/D5SC03423J

References: doi:10.1039/D5SC03423J

The enzyme is DovC, Flavin-containing monooxygenase (FMO) (MITE MITE0000284; uniprot A0A1V6NNK5, genpept OQD66318.1).